A KEGG ortholog group

## Functional classification
* KEGG Orthology (KO) > Brite Hierarchies > Protein families: metabolism > Glycosyltransferases
* KEGG Orthology (KO) > Brite Hierarchies > Protein families: genetic information processing > Chromosome and associated proteins
* Glycosyltransferases > Polysaccharide > Structural polysaccharide
* Chromosome and associated proteins > Eukaryotic type > Histone modification proteins > Other histone modification proteins

Name of this ortholog: 1,3-beta-glucanosyltransferase GAS4
KEGG ortholog K22835
Symbol: GAS4
EC: 2.4.1.-

## Genes in model organisms
* Saccharomyces cerevisiae (budding yeast): GAS4

## Cross-references
* GO: 0042124
* CAZy: GH72

## References
* Ragni E et al. GAS2 and GAS4, a pair of developmentally regulated genes required for spore wall assembly in Saccharomyces cerevisiae. Eukaryot Cell 6:302-16 (2007) doi:10.1128/EC.00321-06
* Ragni E et al. The Gas family of proteins of Saccharomyces cerevisiae: characterization and evolutionary analysis. Yeast 24:297-308 (2007) doi:10.1002/yea.1473
